A human network variation map (an asterisk marks a variant)

Members:
STRAD/STK11- TSC signaling pathway (N01576): (STRADA/B+STK11) -> PRKAA1/2 -> (TSC1/2+TBC1D7)
TSC1/2-mTORC1 signaling pathway (N01575): (TSC1/2+TBC1D7) -| RHEB -> mTORC1
HCMV UL38 to MTOR signaling pathway (N00388): UL38 -| (TSC1+TSC2)
HPV E6 to MTOR signaling pathway (N00357): (E6+UBE3A) -| (TSC1+TSC2)
HSV US3 to MTOR signaling pathway (N00584): US3 -| (TSC1+TSC2)
GATOR1-mTORC1 signaling pathway (N01578): (NPRL2/3+DEPDC5) -| RRAGA/B/C/D -> mTORC1
FLCN-mTORC1 signaling pathway (N01584): (SLC7A5+SLC3A2) -> FLCN -> RRAGA/B/C/D -> mTORC1

The map described above: mTOR signaling
KEGG network variation map nt06522, Homo sapiens
Category: Pathway view; Signal transduction

Cross-references:
PATH: hsa04150
